CASP16P (Homo sapiens): relations recorded in Comparative Toxicogenomics Database

CASP16P is affected by Aflatoxin B2 alpha [PMID 30157460]; Lasiocarpine [PMID 32234424]; N-Nitrosopyrrolidine [PMID 32234424]; O-methyleugenol [PMID 32234424]; aflatoxin B1 [PMID 30157460]; benzo[a]pyrene [PMID 32234424]; sodium arsenite [PMID 29301061, 32844245].